OptFlux repository model iAK692: Sucrose exchange
Organism: an organism that the file does not name
2 reactions.

1. Sucrose transport transport via diffusion (extracellular to periplasm)
   sucrose [cytosol] <-> sucrose [extra_organism] Closed in the default model.

Boundary reactions, extra_organism, closed by default: sucrose.